3-[(3aS,4S,7aS)-7a-Methyl-1,5-dioxo-octahydro-1H-inden-4-yl]propanoyl-CoA <=> 3-[(3aS,4S,5R,7aS)-5-Hydroxy-7a-methyl-1-oxooctahydro-1H-inden-4-yl]propanoyl-CoA
KEGG reaction R13475

Equation:
3-[(3aS,4S,7aS)-7a-Methyl-1,5-dioxo-octahydro-1H-inden-4-yl]propanoyl-CoA <=> 3-[(3aS,4S,5R,7aS)-5-Hydroxy-7a-methyl-1-oxooctahydro-1H-inden-4-yl]propanoyl-CoA

Compounds:
  3-[(3aS,4S,7aS)-7a-Methyl-1,5-dioxo-octahydro-1H-inden-4-yl]propanoyl-CoA (C20838, C34H52N7O19P3S)
  3-[(3aS,4S,5R,7aS)-5-Hydroxy-7a-methyl-1-oxooctahydro-1H-inden-4-yl]propanoyl-CoA (C23003)

Substrate-product pairs:
  3-[(3aS,4S,7aS)-7a-Methyl-1,5-dioxo-octahydro-1H-inden-4-yl]propanoyl-CoA / 3-[(3aS,4S,5R,7aS)-5-Hydroxy-7a-methyl-1-oxooctahydro-1H-inden-4-yl]propanoyl-CoA (RC00154)

Pathways:
  Steroid degradation (map00984)
  Microbial metabolism in diverse environments (map01120)

Enzymes:
  (EC 1.1.-.-)

Orthologs:
  hydroxylacyl dehydrogenase (scdG, IpdF, K28220)

Comment:
  hydroxylacyl dehydrogenase
  unclear reaction

References:
  Horinouchi M et al. Steroid Degradation in Comamonas testosteroni TA441: Identification of Metabolites and the Genes Involved in the Reactions Necessary before D-Ring  Cleavage. Appl Environ Microbiol 84:e01324-18 (2018) PMID:30194104
